Relations of Homo sapiens COL22A1 in Comparative Toxicogenomics Database, through Pathway Commons
Gene-to-gene relations here were derived automatically, often by joining two papers through a shared chemical. They need not mean that one gene acts on the other.

COL22A1 has its expression controlled by TGFB1 [PMID 30165855].
COL22A1 is affected by 17beta-estradiol [PMID 30165855]; 4,4'-sulfonyldiphenol [PMID 31601247]; 5-aza-2'-deoxycytidine [PMID 19559774]; Arsenic [PMID 25304211]; CGP 52608 [PMID 28238834]; N(alpha)-methyl-L-tryptophan [PMID 31054353]; all-trans-retinoic acid [PMID 21934132]; aristolochic acid A [PMID 33212167]; benzo[a]pyrene [PMID 20064835, 26001963, 27901495]; benzo[e]pyrene [PMID 30157460]; beta-naphthoflavone [PMID 32858204]; bis(2-ethylhexyl) phthalate [PMID 31163220]; bisphenol A [PMID 31601247]; bisphenol F [PMID 31601247]; cadmium atom [PMID 24376830]; calcitriol [PMID 16002434]; doxorubicin [PMID 29803840]; entinostat [PMID 27188386]; fulvestrant [PMID 31601247]; levonorgestrel [PMID 19074003]; methapyrilene [PMID 30157460]; methylmercury chloride [PMID 28001369]; testosterone undecanoate [PMID 19074003]; thimerosal [PMID 27188386]; triclosan [PMID 30510588].
COL22A1 is affected by valproic acid [PMID 23179753, 25979313, 27188386]; vorinostat [PMID 27188386].
COL22A1 is in a complex with RORA.